Pathway figure: Apoptosis induced by Endoplasmic Reticulum (ER) stress
Paper: Endoplasmic Reticulum (ER) Stress and Unfolded Protein Response (UPR) in Mammalian Oocyte Maturation and Preimplantation Embryo Development. Tao Lin, et al. Int J Mol Sci. 2019 Jan;20(2):409. PMC6359168, F3
Text mining of the figure suggests these Homo sapiens genes: TRAF2, ATF4, BCL2

Caption: Schematic diagram of apoptosis induced by Endoplasmic Reticulum (ER) stress. Three main pathways of ER stress-mediated pro-apoptotic signaling are shown, namely the CHOP pathway, the JNK pathway and the caspase 12 pathway.
